Regulon: Tola_2572 regulon
Organism: Moritella sp. PE36
Source: RegPrecise 3
Regulator type: Transcription factor
Size: 3 genes in 2 operons
Method: comparative genomics reconstruction; positions are relative to the first gene's start codon
Regulator family: GntR/MocR
Regulator locus tag: PE36_04298
Regulog: Tola_2572 - Psychromonadaceae/Aeromonadales

Regulated operons:
- Tola_2572. Sites: AATGACATATGTCAAT at -196 (score 5.8); CTTGTGGTAAGTCAAT at -155 (score 4). Genes: Tola_2572 (PE36_04298): Transcriptional regulator, GntR family.
- COG2084-COG0730. Sites: ATTGACTTACCACAAG at -49 (score 4); ATTGACATATGTCATT at -8 (score 5.8). Genes: COG2084 (PE36_04303): 3-hydroxyisobutyrate dehydrogenase and related beta-hydroxyacid dehydrogenases; COG0730 (PE36_04308): membrane protein.
